Pathway figure: Interfacing plant alkaloid secondary metabolic pathways with microbial metabolism
Paper: Engineering Plant Secondary Metabolism in Microbial Systems. Michael E. Pyne, et al. Plant Physiol. 2019 Mar;179(3):844-861. PMC6393802, F2

Caption: Interfacing plant alkaloid secondary metabolic pathways with microbial metabolism. S. cerevisiae is shown as the prospective host species. Refer to for abbreviations and color coding. Additional abbreviations: AAA path, aromatic amino acid pathway; Aro1, pentafunctional arom protein; Aro2, chorismate synthase and Flavin reductase; Aro3+Aro4, 3-deoxy-d-arabino-heptulosonate-7-phosphate (DAHP) synthase isoenzymes; Aro7, chorismate mutase; E4P, erythrose 4-phosphate; 4-HPAA, 4-hydroxyphenylacetaldehyde; PPP, pentose phosphate pathway; PEP, phosphoenolpyruvate; R5P, ribose 5-phosphate; TCA cycle, tricarboxylic acid cycle.
